# Lgals9
Organism: Mus musculus
Protein name: Galectin-9

Receptors in cell-cell communication lists:
1. Havcr2 (Hepatitis A virus cellular receptor 2 homolog): listed by CellChatDB v2, CellTalkDB, ConnectomeDB2025; GALECTIN signalling; secreted signaling; PMID 27192565, 16286920
2. Cd44 (CD44 antigen): listed by CellChatDB v2, ConnectomeDB2025; GALECTIN signalling; secreted signaling; PMID 25065622
3. Ighm (Immunoglobulin heavy constant mu): listed by CellChatDB v2, ConnectomeDB2025; GALECTIN signalling; secreted signaling; PMID 30120235
4. Ptprc (Receptor-type tyrosine-protein phosphatase C): listed by CellChatDB v2, ConnectomeDB2025; GALECTIN signalling; secreted signaling; PMID 30120235
5. Bcr (Breakpoint cluster region protein): listed by ConnectomeDB2025; PMID 30120235
6. Bcr+Ptprc+Cd22: listed by CellChatDB v2; GALECTIN signalling; secreted signaling; PMID 30120235
7. Cd180 (CD180 antigen): listed by ConnectomeDB2025; PMID 34369876
8. Cd40 (Tumor necrosis factor receptor superfamily member 5): listed by CellTalkDB; PMID 22685601
9. Clec7a (C-type lectin domain family 7 member A): listed by CellTalkDB; PMID 28394331
10. P4hb (Protein disulfide-isomerase): listed by CellChatDB v2; GALECTIN signalling; secreted signaling; PMID 21670307
11. Tlr4 (Toll-like receptor 4): listed by ConnectomeDB2025; PMID 34369876